Pathway: S-adenosylmethioninamine biosynthesis
Organism: Salmonella agona (strain SL483)

Class: Amine and polyamine biosynthesis

Sub-pathway: S-adenosylmethioninamine from S-adenosyl-L-methionine
Step 1 of 1: S-adenosylmethionine decarboxylase proenzyme, gene speD (SeAg_B0197), UniProt B5F814, EC 4.1.1.50
  S-adenosyl-L-methionine + H(+) = S-adenosyl 3-(methylsulfanyl)propylamine + CO2 [RHEA:15981]
  Cofactors: pyruvate
  Evidence for the pathway: by sequence model
